PhoD, Dehydratase (MITE MITE0000159; uniprot UPI002070062C, genpept UPG58733.1)

Previously referenced retired MIBiG ID BGC0003093.

Reaction 1: dehydration. PhoD is a dehydratase responsible for the formation of the intermediate chrysophanol during biosynthesis of phomoxanthone A
  Cc1cc(O)c2c(O)c3c(c(O)c2c1)C[C@H](O)CC3=O => Cc1cc(O)c2c(c1)C(=O)c1cccc(O)c1C2=O [intermediate]
  reaction SMARTS: [#6:1]-[c:2]1[c:5][c:8](-[#8:4])[c:15]2[c:18](-[#8:14])[c:19]3-[#6:16](=[O:10])-[#6:11]-[#6@@H:7](-[#8:3])-[#6:12]-[c:17]3[c:13](-[#8:20])[c:9]2[c:6]1>>[#6:1]-[c:2]1[c:5][c:8](-[#8:4])[c:15]2-[#6:18](=[O:14])-[c:19]3[c:16](-[#8:10])[c:11][c:7][c:12][c:17]3-[#6:13](=[O:20])-[c:9]2[c:6]1
  evidence: Heterologous expression; doi:10.1021/acs.orglett.2c01050

References: doi:10.1021/acs.orglett.2c01050